Organism: Homo sapiens
Modification: phosphorylation

Substrates and sites (the sources may list a subunit or partner of the modifying enzyme):
BAD: Ser75 [SIGNOR; PMID 10195903]; Ser99 [SIGNOR; PMID 10195903]
DNM1L: Ser637 [SIGNOR; PMID 18838687]
DNM2: Ser764 [SIGNOR; PMID 20496096]
FLNA: Ser2152 [KEA, SIGNOR; PMID 15024089, 16442073]
MAP3K5: Ser966 [KEA; PMID 10411906]
NFATC2: Ser168 [SIGNOR; PMID 11030334]; Ser171 [SIGNOR; PMID 11030334]; Ser172 [SIGNOR; PMID 11030334]; Ser174 [SIGNOR; PMID 11030334]; Ser175 [SIGNOR; PMID 11030334]; Ser177 [SIGNOR; PMID 11030334]; Ser180 [SIGNOR; PMID 11030334]; Ser213 [SIGNOR; PMID 11030334]; Ser217 [SIGNOR; PMID 11030334]; Ser221 [SIGNOR; PMID 11030334]; Ser268 [SIGNOR; PMID 11030334]; Ser274 [SIGNOR; PMID 11030334]; Ser276 [SIGNOR; PMID 11030334]; Ser280 [SIGNOR; PMID 11030334]; Ser326 [SIGNOR; PMID 11030334]
PPP1R1A: Ser67 [SIGNOR; PMID 11278334]

Enzyme: PPP3CA
Protein name: Protein phosphatase 3 catalytic subunit alpha